Ortholog: Rap guanine nucleotide exchange factor 1
KEGG ortholog K06277
Symbol: RAPGEF1, GRF2

## Pathways
* Rap1 signaling pathway (map04015)
* Focal adhesion (map04510)
* Neurotrophin signaling pathway (map04722)
* Insulin signaling pathway (map04910)
* Renal cell carcinoma (map05211)

## Genes in model organisms
* Homo sapiens (human): RAPGEF1
* Mus musculus (house mouse): Rapgef1
* Drosophila melanogaster (fruit fly): C3G
* Caenorhabditis elegans (nematode): Y34B4A.4
* Rattus norvegicus (rat): Rapgef1
* Danio rerio (zebrafish): rapgef1b, rapgef1a

## References
* Knudsen BS et al. Four proline-rich sequences of the guanine-nucleotide exchange factor C3G bind with unique specificity to the first Src homology 3 domain of Crk. J Biol Chem 269:32781-7 (1994) PMID:7806500
* van den Berghe N et al. Biochemical characterization of C3G: an exchange factor that discriminates between Rap1 and Rap2 and is not inhibited by Rap1A(S17N). Oncogene 15:845-50 (1997) PMID:9266971
